Automatic matches of the figure's words to Homo sapiens gene names (unchecked): CYBRD1, CXCL1, CXCL2, CXCL10, CXCL9, CXCL6, CXCL11, CXCL5, CXCL14, CXCL3, CXCL8, PF4, PPBP, CXCL12, CXCL13, HIF1A, EPAS1, ARNT, SLC40A1

Caption: The role of HIF-1α and HIF-2α in intestinal homeostasis. Activation of HIF-1α in the intestine induces a barrier-protective pathway by increasing mucus, defensin, and tight junctional proteins and replenishing the ATP pool during injury via the PCr/CK system. HIF-2α activation increases the expression of iron-absorptive genes and pro-inflammatory cytokines and chemokines.
Paper: Oxygen battle in the gut: Hypoxia and hypoxia-inducible factors in metabolic and inflammatory responses in the intestine. Rashi Singhal, et al. J Biol Chem. 2020 Jul 24;295(30):10493-10505. PMC7383395, Figure 3
Pathway figure: HIF-1A and HIF-2A in intestinal homeostasis
